PGM1 (Homo sapiens): relations recorded in Comparative Toxicogenomics Database
Pathway Commons computed the links between genes from records about chemicals. Many just mean that two genes share a chemical or a treatment in the cited papers.

PGM1 has its expression controlled by NOG [PMID 27188386].
PGM1 has its state changed by ABCC1 [PMID 12018890, 23052202, 26598702]; AQP9 [PMID 15336539, 16968895, 19100828, 23563754, 25953102, 26598702]; CSF3 [PMID 22940758, 26598702]; SLC2A1 [PMID 17064664, 26598702].
PGM1 is affected by (-)-demecolcine [PMID 23649840]; 2,3,7,8-tetrachlorodibenzodioxine [PMID 18796159, 21215274, 23152189, 32109520]; 4,4'-sulfonyldiphenol [PMID 34186270]; Arsenic Trioxide [PMID 20458559, 25419056, 26598702]; Bisphenol B [PMID 34186270]; CGP 52608 [PMID 28238834]; CH-223191 [PMID 23152189]; FR900359 [PMID 37730182]; Lactic Acid [PMID 30851411]; N(alpha)-methyl-L-tryptophan [PMID 31054353]; Vincristine [PMID 23649840]; acrylamide [PMID 32763439]; aflatoxin B1 [PMID 27153756]; all-trans-retinoic acid [PMID 21934132, 33167477]; alpha-naphthoflavone [PMID 23152189]; benzo[a]pyrene [PMID 27901495, 32234424]; bisphenol A [PMID 21786754, 25181051, 28273538, 29275510, 30903817, 34186270 and 1 more]; bisphenol F [PMID 34186270]; caffeine [PMID 35688186]; capsaicin [PMID 19891501]; chloropicrin [PMID 26352163]; cobalt dichloride [PMID 22202117, 24386269]; coumarin [PMID 35688186]; cyclosporin A [PMID 20106945, 21632981, 25562108]; deguelin [PMID 33512557].
PGM1 is affected by dinophysistoxin 1 [PMID 28939011]; dioxygen [PMID 24236059, 26516004]; dipotassium bis[mu-tartrato(4-)]diantimonate(2-) trihydrate [PMID 28713220]; disodium selenite [PMID 18175754]; dorsomorphin [PMID 27188386]; doxorubicin [PMID 29803840]; entinostat [PMID 26272509, 27188386]; ethyl methanesulfonate [PMID 23649840]; fenofibrate [PMID 24752549]; fonofos [PMID 22847954]; formaldehyde [PMID 23649840]; hydralazine [PMID 17183730]; isotretinoin [PMID 20436886]; ivermectin [PMID 32959892]; lead(0) [PMID 28903495]; linalool [PMID 24752549]; methyl methanesulfonate [PMID 23649840]; methylmercury chloride [PMID 23179753, 27188386]; nickel sulfate [PMID 22714537]; obeticholic acid [PMID 27939613]; panobinostat [PMID 26272509, 27188386]; paracetamol [PMID 21420995]; parathion [PMID 22847954]; phenobarbital [PMID 35881160]; picoxystrobin [PMID 33512557].
PGM1 is affected by quercetin [PMID 21632981]; rotenone [PMID 29955902, 33512557]; sodium arsenite [PMID 23648393, 28713220]; terbufos [PMID 22847954]; thimerosal [PMID 27188386]; trichostatin A [PMID 15901671, 24935251, 26272509, 27188386]; triclosan [PMID 30510588]; urethane [PMID 28818685]; valproic acid [PMID 15901671, 17183730, 23179753, 24383497, 24935251, 25979313 and 3 more]; zinc dichloride [PMID 22202117].
PGM1 is in a complex with RORA.